Retinoid X receptor-β
Class: nuclear hormone receptor
Family: 2B. Retinoid X receptors
Genes: human RXRB; mouse Rxrb; rat Rxrb

Ligands:
- Endogenous: alitretinoin (agonist; pIC50 6.9-8.2; PMID 8380496, 7791761, 1310260, 8837780, 1309942, 1312497)
- Approved drug: bexarotene (agonist, family selective; pIC50 7.7; human; PMID 10637371, 10052980, 8071941)
- AGN194204 (agonist; pIC50 8.4; mouse; PMID 11428923)
- LG100268 (agonist; pIC50 8.1-8.5; PMID 10637371, 8837780, 8308867)
- [3H]9-cis-retinoic acid (agonist, full agonist; pKd 7.7; mouse; PMID 8380496)
- compound 28 [Heitel et al., 2019] (agonist; pEC50 6.5; human; PMID 30783504)
- LG100754 (antagonist; pIC50 8.0; human; PMID 11463859, 11877384, 8837780)
- UVI3003 (antagonist; human; PMID 19408900)